Reactions with no subsystem in Azotobacter vinelandii (part 7 of 9)
Subsystem of Tec-Campos2020 - Azotobacter vinelandii DJ metabolism (BioModels MODEL2204190001), a genome-scale metabolic model of Azotobacter vinelandii. It holds 1336 reactions and 902 genes.

- NAD+ + 3-Methyl-2-oxobutanoate + CoA => NADH + CO2 + Isobutyryl-CoA in the cytosol. 2-oxoisovalerate dehydrogenase (acylating; 3-methyl-2-oxobutanoate) (EC 1.2.1.25), encoded by Avin_10770 and Avin_10780 and Avin_10790 and Avin_36580 and Avin_29770 and Avin_29750.
- ATP + L-Leucine + TRNA(Leu) => Diphosphate + AMP + L-Leucyl-tRNA(Leu) in the cytosol. Leucyl-tRNA synthetase (EC 6.1.1.4), encoded by Avin_09000.
- NAD+ + H2O + L-Leucine <=> H+ + Ammonium + 4-Methyl-2-oxopentanoate + NADH in the cytosol. L leucine dehydrogenase (EC 1.4.1.9), encoded by Avin_10680.
- NAD+ + 4-Methyl-2-oxopentanoate + CoA => NADH + CO2 + Isovaleryl-CoA in the cytosol. 2-oxoisovalerate dehydrogenase (acylating; 4-methyl-2-oxopentaoate) (EC 1.2.1, 1.2.1.25), encoded by Avin_10770 and Avin_10780 and Avin_10790 and Avin_36580 and Avin_29770 and Avin_29750.
- FAD + Isovaleryl-CoA <=> FADH2 + 3-Methylbut-2-enoyl-CoA in the cytosol. 3-Methylbutanoyl-CoA:(acceptor) 2,3-oxidoreductase (EC 1.3.8.4, 1.3.8.7, 1.3.99.10), encoded by Avin_49560.
- Isocitrate => Glyoxylate + Succinate in the cytosol. Isocitrate lyase (EC 4.1.3.1), encoded by Avin_28230.
- UDP-3-O-(3-hydroxytetradecanoyl)-N-acetylglucosamine + H2O => Acetate + UDP-3-O-(3-hydroxytetradecanoyl)-D-glucosamine in the cytosol. UDP-3-O-acetylglucosamine deacetylase (EC 3.5.1.108), encoded by Avin_13320.
- H+ + Trans-3-cis-11-vacceoyl-[acyl-carrier protein] + NADPH => NADP+ + Cis-octadec-11-enoyl-[acyl-carrier protein] (n-C18:1) in the cytosol. Enoyl-[acyl-carrier-protein] reductase (NADPH) (n-C18:1) (EC 1.3.1.10), encoded by Avin_29690 or Avin_44040.
- H+ + Cis-hexadec-9-enoyl-[acyl-carrier protein] (n-C16:1) + Phosphate => Hexadecanoyl-phosphate (n-C16:1) + Acyl carrier protein in the cytosol. Acyl-(acyl carrier protein):phosphate acyltransferase (C16:1), encoded by Avin_14930 and Avin_14900.
- Cis-hexadec-9-enoyl-[acyl-carrier protein] (n-C16:1) + H2O => H+ + Hexadecenoate (n-C16:1) + Acyl carrier protein in the cytosol. Fatty-acyl-ACP hydrolase (EC 3.1.2.14), encoded by Avin_37780.
- Hexadecenoate (n-C16:1) + ATP + 2-Acyl-sn-glycero-3-phosphoglycerol (n-C16:1) => Phosphatidylglycerol (dihexadec-9-enoyl, n-C16:1) + Diphosphate + AMP in the cytosol. 2-acyl-glycerophospho-glycerol acyltransferase (n-C16:1), encoded by Avin_01340.
- Hexadecenoate (n-C16:1) + ATP + 2-Acyl-sn-glycero-3-phosphoethanolamine (n-C16:1) => Diphosphate + Phosphatidylethanolamine (dihexadec-9enoyl, n-C16:1) + AMP in the cytosol. 2-acyl-glycerophospho-ethanolamine acyltransferase (n-C16:1), encoded by Avin_01340.
- H+ + Trans-3-cis-9-palmitoleoyl-[acyl-carrier protein] + NADPH => Cis-hexadec-9-enoyl-[acyl-carrier protein] (n-C16:1) + NADP+ in the cytosol. Enoyl-[acyl-carrier-protein] reductase (NADPH) (n-C16:1) (EC 1.3.1.10), encoded by Avin_29690 or Avin_44040.
- ADP-L-glycero-D-manno-heptose + KDO(2)-lipid (A) => H+ + Heptosyl-kdo2-lipidA + ADP in the cytosol. Heptosyltransferase I (LPS core synthesis) (EC 2.4), encoded by Avin_44850.
- ADP-L-glycero-D-manno-heptose + Heptosyl-kdo2-lipidA => H+ + ADP + Heptosyl-heptosyl-kdo2-lipidA in the cytosol. Heptosyltransferase II (LPS core synthesis) (EC 2), encoded by Avin_44860.
- Heptosyl-heptosyl-kdo2-lipidA + ATP => H+ + Phospho-heptosyl-heptosyl-kdo2-lipidA + ADP in the cytosol. LPS heptose kinase I (LPS core synthesis), encoded by Avin_44830.
- H+ + Orotidine 5'-phosphate => UMP + CO2 in the cytosol. Orotidine-5'-phosphate decarboxylase (EC 4.1.1.23), encoded by Avin_15250.
- Diphosphate + H2O => H+ + 2 Phosphate in the cytosol. Inorganic diphosphatase (EC 3.6.1.1), encoded by Avin_38710 or Avin_47430 or Avin_07940.
- NAD+ + H2O => 2 H+ + NMN + AMP in the cytosol. NAD diphosphatase (EC 3.6.1.22, 3.6.1.9), encoded by Avin_27590 or Avin_30290.
- H+ + ATP + NMN => NAD+ + Diphosphate in the cytosol. Nicotinamide-nucleotide adenylyltransferase (EC 2.7.7.1, 2.7.7.18), encoded by Avin_08360.
- H2O + NMN => Ammonium + Nicotinate D-ribonucleotide in the cytosol. Nicotinamide-nucleotide amidase (EC 3.5.1.42), encoded by Avin_38570.
- ATP + 4-Amino-5-hydroxymethyl-2-methylpyrimidine => H+ + ADP + 4-Amino-2-methyl-5-phosphomethylpyrimidine in the cytosol. Hydroxymethylpyrimidine kinase (ATP) (EC 2.7.1.49), encoded by Avin_10220.
- H2O + GTP => H+ + Diphosphate + GMP in the cytosol. Nucleoside triphosphate pyrophosphorylase (gtp) (EC 3.6.1.-, 3.6.1.8, 3.6.1.9), encoded by Avin_36950.
- H2O + GTP => Inorganic triphosphate + Guanosine in the cytosol. Nucleoside triphosphate tripolyhydrolase, encoded by Avin_18700.
- NAD+ + 3-Carboxy-2-hydroxy-4-methylpentanoate => H+ + 3-Carboxy-4-methyl-2-oxopentanoate + NADH in the cytosol. 3-isopropylmalate dehydrogenase (EC 1.1.1.85), encoded by Avin_34260.
- H+ + 3-Carboxy-4-methyl-2-oxopentanoate => 4-Methyl-2-oxopentanoate + CO2 in the cytosol. 2-Oxo-4-methyl-3-carboxypentanoate decarboxylation (EC 1.1.1.85), no gene assigned.
- (R)-2,3-Dihydroxy-3-methylbutanoate => 3-Methyl-2-oxobutanoate + H2O in the cytosol. Dihydroxy-acid dehydratase (2,3-dihydroxy-3-methylbutanoate) (EC 4.2.1.9), encoded by Avin_03310.
- 3-Carboxy-2-hydroxy-4-methylpentanoate <=> H2O + 2-Isopropylmaleate in the cytosol. 3-isopropylmalate dehydratase (EC 4.2.1.33), encoded by Avin_09800 or (Avin_34270 and Avin_09810) or Avin_34280.
- ADPglucose => H+ + ADP + Glycogen in the cytosol. Glycogen synthase (ADPGlc) (EC 2.4.1.21), encoded by Avin_24910.
- Phosphate + Glycogen => D-Glucose 1-phosphate in the cytosol. Glycogen phosphorylase, encoded by Avin_45650 or Avin_45650.
- Glycogen => Branching glycogen in the cytosol. 1,4-alpha-glucan branching enzyme (glycogen -> bglycogen) (EC 2.4.1.18), encoded by Avin_27990 or Avin_24860.
- Phosphate + Branching glycogen => D-Glucose 1-phosphate in the cytosol. Glycogen phosphorylase (EC 2.4.1.1), encoded by Avin_45650.
- D-Altronate => 2-Dehydro-3-deoxy-D-gluconate + H2O in the cytosol. Altronate hydrolase (EC 4.2.1.7), encoded by Avin_27370.
- 2-Dehydro-3-deoxy-D-gluconate + ATP => H+ + ADP + 2-Dehydro-3-deoxy-D-gluconate 6-phosphate in the cytosol. 2-dehydro-3-deoxygluconokinase (EC 2.7.1.178, 2.7.1.45), no gene assigned.
- (S)-Dihydroorotate + Ubiquinone-8 => Ubiquinol-8 + Orotate in the cytosol. Dihydoorotic acid dehydrogenase (quinone8), encoded by Avin_18900.
- NAD+ + ATP => H+ + ADP + NADP+ in the cytosol. NAD kinase (EC 2.7.1.23), encoded by Avin_34070.
- H2O + CMP => Phosphate + Cytidine in the cytosol. 5'-nucleotidase (CMP) (EC 3.1.3.5, 3.1.3.91), encoded by Avin_38710.
- D-Mannose 1-phosphate <=> D-Mannose 6-phosphate in the cytosol. Phosphomannomutase (EC 5.4.2.8), encoded by Avin_02910.
- H+ + O2 + Trans-Cinnamate + NADH => NAD+ + Cis-3-(3-carboxyethenyl)-3,5-cyclohexadiene-1,2-diol in the cytosol. Cinnamate dioxygenase (EC 1.14.12.19), encoded by Avin_42190 and Avin_42200 and Avin_42180.
- NAD+ + Cis-3-(3-carboxyethenyl)-3,5-cyclohexadiene-1,2-diol => H+ + 2,3-dihydroxicinnamic acid + NADH in the cytosol. 2,3-dihydroxycinnamate dehydrogenase (EC 1.3.1.87), encoded by Avin_42170.
- O2 + 2,3-dihydroxicinnamic acid => H+ + 2-hydroxy-6-ketononatrienedioate in the cytosol. 2,3-dihydroxycinnamate 1,2-dioxygenase (EC 1.13.11.16), encoded by Avin_15050.
- 2-hydroxy-6-ketononatrienedioate + H2O => H+ + Fumarate + 2-Oxopent-4-enoate in the cytosol. 2-hydroxy-6-ketononotrienedioate hydrolase (EC 3.7.1.14), encoded by Avin_15080.
- H2O + 2-Oxopent-4-enoate => 4-Hydroxy-2-oxopentanoate in the cytosol. 2-oxopent-4-enoate hydratase (EC 4.2.1.80), encoded by Avin_08670 or Avin_15110 or Avin_30610 or Avin_42150.
- 4-Hydroxy-2-oxopentanoate => Pyruvate + Acetaldehyde in the cytosol. 4-hydroxy-2-oxopentanoate aldolase (EC 4.1.2, 4.1.2.n4, 4.1.3.39), encoded by Avin_08740 or Avin_15130 or Avin_30570 or Avin_42120.
- 3 H2O + GTP => 2 H+ + Diphosphate + Formate + 2,5-Diamino-6-(ribosylamino)-4-(3H)-pyrimidinone 5'-phosphate in the cytosol. GTP cyclohydrolase II (25drapp) (EC 3.5.4.25), encoded by Avin_06800 or Avin_43690.
- H+ + H2O + 2,5-Diamino-6-(ribosylamino)-4-(3H)-pyrimidinone 5'-phosphate => 5-Amino-6-(5'-phosphoribosylamino)uracil + Ammonium in the cytosol. Diaminohydroxyphosphoribosylaminopryrimidine deaminase (25drapp) (EC 3.5.4.26), encoded by Avin_06710.
- H+ + 5-Amino-6-(5'-phosphoribosylamino)uracil + NADPH => NADP+ + 5-Amino-6-(5'-phosphoribitylamino)uracil in the cytosol. 5-amino-6-(5-phosphoribosylamino)uracil reductase (EC 1.1.1.193), encoded by Avin_06710.
- H2O + 5-Amino-6-(5'-phosphoribitylamino)uracil => Phosphate + 4-(1-D-Ribitylamino)-5-aminouracil in the cytosol. Pyrimidine phosphatase (EC 3.1.3.-, 3.1.3.104), encoded by Avin_07410 or Avin_12830 or Avin_14790.
- H+ + D-Glyceraldehyde + NADH <=> NAD+ + Glycerol in the cytosol. Alcohol dehydrogenase (glycerol) (EC 1.1.1.21, 1.1.1.72), encoded by Avin_07960.
- ATP + Glycerol => H+ + Glycerol 3-phosphate + ADP in the cytosol. Glycerol kinase (EC 2.7.1.30), encoded by Avin_45710.
- NAD+ + Glycerol => H+ + Dihydroxyacetone + NADH in the cytosol. Glycerol dehydrogenase (EC 1.1.1.6), encoded by Avin_39990.
- NAD+ + Galactitol 1-phosphate <=> H+ + D-Tagatose 6-phosphate + NADH in the cytosol. Galactitol-1-phosphate dehydrogenase (EC 1.1.1.251, 1.1.1.), encoded by Avin_21960.
- NAD+ + D-Mannonate <=> H+ + D-Fructuronate + NADH in the cytosol. Mannonate oxidoreductase (EC 1.1.1.57), encoded by Avin_27360.
- D-Glucuronate <=> D-Fructuronate in the cytosol. Glucuronate isomerase (D-glucuronate) (EC 5.3.1.12), no gene assigned.
- 2-Phosphoglycolate + H2O => Glycolate + Phosphate in the cytosol. Phosphoglycolate phosphatase (EC 3.1.3.18), encoded by Avin_46440.
- L-tartrate => H2O + Oxaloacetate in the cytosol. L(+)-tartrate dehydratase (EC 4.2.1.32), encoded by Avin_31190 and Avin_31200.
- N-Succinyl-LL-2,6-diaminoheptanedioate + H2O => LL-2,6-Diaminoheptanedioate + Succinate in the cytosol. Succinyl-diaminopimelate desuccinylase (EC 3.5.1.18), encoded by Avin_39150.
- LL-2,6-Diaminoheptanedioate <=> Meso-2,6-Diaminoheptanedioate in the cytosol. Diaminopimelate epimerase (EC 5.1.1.7), encoded by Avin_47710.
- H+ + Meso-2,6-Diaminoheptanedioate => L-Lysine + CO2 in the cytosol. Diaminopimelate decarboxylase (EC 4.1.1.20), encoded by Avin_47700 or Avin_47690.
- H+ + L-Lysine => 1,5-Diaminopentane + CO2 in the cytosol. Lysine decarboxylase (EC 4.1.1.18), encoded by Avin_29580.
- ATP + L-Lysine + TRNA(Lys) => Diphosphate + AMP + L-Lysine-tRNA (Lys) in the cytosol. Lysyl-tRNA synthetase (EC 6.1.1.6), encoded by Avin_39390 or Avin_39390.
- L-Lysine <=> (3S)-3,6-Diaminohexanoate in the cytosol. Lysine 2,3-aminomutase (EC 5.4.3.2), encoded by Avin_41710.
- H+ + 2,5-diketo-D-gluconate + NADPH => NADP+ + 5-Dehydro-D-gluconate in the cytosol. 2,5-diketo-D-gluconate reductase (NADPH) (EC 1.1.1, 1.1.1.215), encoded by Avin_05260 or Avin_26910 or Avin_30550.
- H+ + 5-Dehydro-D-gluconate + NADPH => D-Gluconate + NADP+ in the cytosol. 5-dehydro-D-gluconate reductase (EC 1.1.1, 1.1.1.69), encoded by Avin_46750.
- ATP + D-Gluconate => H+ + ADP + 6-Phospho-D-gluconate in the cytosol. Gluconokinase (EC 2.7.1.12), encoded by Avin_22480.
- NAD+ + D-Gluconate <=> H+ + 5-Dehydro-D-gluconate + NADH in the cytosol. 5-keto-D-gluconate 5-reductase, encoded by Avin_22070 or Avin_46750 or Avin_46690.
- ATP + AMP <=> 2 ADP in the cytosol. Adenylate kinase (EC 2.7.4.3), encoded by Avin_39280.
- 2 Hydrogen peroxide => O2 + 2 H2O in the cytosol. Catalase (EC 1.11.1.21, 1.11.1.6), encoded by Avin_05880.
- P1,P4-Bis(5'-guanosyl) tetraphosphate + H2O => 2 H+ + 2 GDP in the cytosol. Gp4G hydrolase, encoded by Avin_46850.
- ATP + GTP => H+ + Guanosine 3'-diphosphate 5'-triphosphate + AMP in the cytosol. GTP diphosphokinase (EC 2.7.6.5), encoded by Avin_37060.
- Guanosine 3'-diphosphate 5'-triphosphate + H2O => H+ + Phosphate + Guanosine 3',5'-bis(diphosphate) in the cytosol. Guanosine-5'-triphosphate,3'-diphosphate diphosphatase (EC 3.6.1.11, 3.6.1.40), encoded by Avin_47320.
- H2O + Guanosine 3',5'-bis(diphosphate) => GDP + Diphosphate in the cytosol. Guanosine-3',5'-bis(diphosphate) 3'-diphosphatase (EC 3.1.7.2), encoded by Avin_02810.
- Guanosine 3'-diphosphate 5'-triphosphate + H2O => Diphosphate + GTP in the cytosol. Guanosine 3'-diphosphate 5'-triphosphate 3'-diphosphatase (EC 3.1.7.2), encoded by Avin_02810.
- H+ + Guanine + H2O => Xanthine + Ammonium in the cytosol. Guanine deaminase (EC 3.5.4.3), encoded by Avin_22260.
- ATP + GDP <=> ADP + GTP in the cytosol. Nucleoside-diphosphate kinase (ATP:GDP) (EC 2.7.4.6), encoded by Avin_39280 or Avin_40330.
- D-Fructose 1-phosphate + ATP => H+ + ADP + D-Fructose 1,6-bisphosphate in the cytosol. Fructose-1-phosphate kinase (EC 2.7.1.56), encoded by Avin_12200.
- NAD+ + H2O + Betaine aldehyde => 2 H+ + Glycine betaine + NADH in the cytosol. Betaine-aldehyde dehydrogenase (EC 1.2.1.8), encoded by Avin_08730 or Avin_18440.
- NADP+ + H2O + Betaine aldehyde => 2 H+ + Glycine betaine + NADPH in the cytosol. Betaine-aldehyde dehydrogenase (EC 1.2.1.8), encoded by Avin_08730 or Avin_18440.
- H+ + 2,5-diketo-D-gluconate + NADPH => 2-Dehydro-L-gulonate + NADP+ in the cytosol. 2,5-diketo-D-gluconate reductase, encoded by Avin_38150.
- H+ + 2-Dehydro-L-gulonate + NADPH => L-Idonate + NADP+ in the cytosol. 2-dehydro-L-gulonate reductase (NADPH), encoded by Avin_05260 or Avin_26910 or Avin_30550.
- H+ + 2-Dehydro-L-gulonate + NADH => NAD+ + L-Idonate in the cytosol. 2-dehydro-L-gulonate reductase (NADH), encoded by Avin_05260 or Avin_26910 or Avin_30550.
- H+ + 2-Dehydro-L-gulonate + NADH => NAD+ + D-Gluconate in the cytosol. 2-Dehydro-L-gulonate reductase to gluconate (NADH), encoded by Avin_05260 or Avin_26910 or Avin_30550.
- H+ + 2-Dehydro-L-gulonate + NADPH => D-Gluconate + NADP+ in the cytosol. 2-Dehydro-L-gulonate reductase to gluconate (NADPH), encoded by Avin_05260 or Avin_26910 or Avin_30550.
- H2O + AMP => Alpha-D-Ribose 5-phosphate + Adenine in the cytosol. AMP nucleosidase (EC 3.2.2.4), encoded by Avin_09370.
- H2O + AMP => Phosphate + Adenosine in the cytosol. 5'-nucleotidase (AMP) (EC 3.1.3.5), encoded by Avin_38710.
- H+ + Hydroxypyruvate + NADPH => NADP+ + (R)-Glycerate in the cytosol. Hydroxypyruvate reductase (NADPH) (EC 1.1.1, 1.1.1.79, 1.1.1.81), encoded by Avin_30550.
- N2-Acetyl-L-ornithine + H2O => Acetate + Ornithine in the cytosol. Acetylornithine deacetylase (EC 3.5.1.14, 3.5.1.16), encoded by Avin_04910.
- Nicotinamide + H2O => Ammonium + Nicotinate in the cytosol. Nicotinamidase (EC 3.5.1.19), encoded by Avin_46220.
- ADPribose + H2O => 2 H+ + Alpha-D-Ribose 5-phosphate + AMP in the cytosol. ADPribose diphosphatase (EC 3.6.1.13), encoded by Avin_05490 or Avin_44580.
- H2O + Melibiose => D-Glucose + D-Galactose in the cytosol. A-galactosidase (melibiose) (EC 3.2.1.22), encoded by Avin_51390.
- ATP + D-Galactose <=> H+ + ADP + Alpha-D-Galactose 1-phosphate in the cytosol. Galactokinase (EC 2.7.1.6), encoded by Avin_04130.
- 2 H+ + H2O + (-)-Ureidoglycolate => Glyoxylate + 2 Ammonium + CO2 in the cytosol. Ureidoglycolate hydrolase (EC 3.5.1.116, 3.5.3.19), encoded by Avin_21100.
- H+ + Hydroxypyruvate + NADH => NAD+ + (R)-Glycerate in the cytosol. Hydroxypyruvate reductase (NADH) (EC 1.1.1.26, 1.1.1.29, 1.1.1.81), encoded by Avin_05260 or Avin_26910 or Avin_30550.
- 2 H+ + 2 Superoxide anion => O2 + Hydrogen peroxide in the cytosol. Superoxide dismutase (EC 1.15.1.1), encoded by Avin_37820.
- ATP + H2O => H+ + Diphosphate + AMP in the cytosol. Nucleoside triphosphate pyrophosphorylase (atp) (EC 3.6.1.8, 3.6.1.9), encoded by Avin_36950 or Avin_28020.
- Hydrogen cyanide + Thiosulfate => H+ + Thiocyanate + Sulfite in the cytosol. Cyanide sulfurtransferase (EC 2.8.1.1), encoded by Avin_46860.
- 5 H+ + Nitrite + 3 NADH => 3 NAD+ + Ammonium + 2 H2O in the cytosol. Nitrite Reductase (NADH) (EC 1.7.1.15, 1.7.1.4), encoded by Avin_23230 and Avin_23280.
- 1-deoxy-D-xylulose + ATP => H+ + ADP + 1-deoxy-D-xylulose 5-phosphate in the cytosol. 1-Deoxy-D-xylulose kinase (EC 2.7.1), encoded by Avin_27250.
- H+ + D-Mannose 1-phosphate + GDP => Phosphate + GDP-D-mannose in the cytosol. Mannose-1-phosphate guanylyltransferase (GDP) (EC 2.7.7.22), encoded by Avin_10860.
- 2 NAD+ + GDP-D-mannose + H2O => 3 H+ + 2 NADH + GDP-D-mannuronate in the cytosol. GDP-mannose 6-dehydrogenase, encoded by Avin_10970 or Avin_12150 or Avin_27790 or Avin_29960.
- GDP-D-mannuronate => H+ + GDP + beta-D-mannuronate in the cytosol. mannuronan synthase, encoded by Avin_10960.
- H2O + P1,P5-Bis(5'-adenosyl) pentaphosphate => 2 H+ + ADP + ATP in the cytosol. Ap5A hydrolase (EC 3.6.1.61), encoded by Avin_46850.
- 1D-myo-Inositol 1-phosphate + H2O => Phosphate + Myo-Inositol in the cytosol. Myo-inositol 1-phosphatase (EC 3.1.3.25), encoded by Avin_40440.
- NAD+ + Myo-Inositol => H+ + NADH + 2-Inosose in the cytosol. Inositol 2-dehydrogenase (EC 1.1.1.18), encoded by Avin_50110.
- 2-Inosose => H2O + D-2,3-Diketo 4-deoxy-epi-inositol in the cytosol. 2-Inosose dehydratase (EC 4.2.1.44), encoded by Avin_50050.
- H2O + D-2,3-Diketo 4-deoxy-epi-inositol => H+ + 2-Deoxy-5-keto-D-gluconic acid in the cytosol. D-2,3-Diketo 4-deoxy-epi-inositol dehydratase (EC 3.7.1), encoded by Avin_50060 and Avin_50100.
- ATP + 2-Deoxy-5-keto-D-gluconic acid => H+ + ADP + 2-Deoxy-5-keto-D-gluconic acid 6-phosphate in the cytosol. 2-Deoxy-5-Keto-D-gluconate kinase (EC 2.7.1.92), encoded by Avin_50040.
- H2O + GTP => H+ + Phosphate + GDP in the cytosol. Nucleoside-triphosphatase (GTP) (EC 3.6.1.15, 3.6.1.5, 3.6.5.1), encoded by Avin_07460 or Avin_40980 or Avin_50480 or Avin_07550.
- H+ + Ubiquinone-8 + NADH => NAD+ + Ubiquinol-8 in the cytosol. NADH dehydrogenase (ubiquinone-8 ), encoded by Avin_12000 or Avin_00380 or Avin_36830 or (Avin_28530 and Avin_28550 and Avin_28480 and Avin_28500 and Avin_17880) or Avin_19530 or (Avin_28540 and Avin_28440 and Avin_28560 and Avin_28450 and Avin_28490 and Avin_28510 and Avin_28460 and Avin_28520 and Avin_28470).
- H+ + O2 + Phenylpropanoate + NADH => NAD+ + Cis-3-(3-carboxyethyl)-3,5-cyclohexadiene-1,2-diol in the cytosol. Phenylpropanoate Dioxygenase (EC 1.14.12.19), encoded by Avin_04480 and Avin_42190 and Avin_42200 and Avin_42180.
- NAD+ + Cis-3-(3-carboxyethyl)-3,5-cyclohexadiene-1,2-diol => H+ + 3-(2,3-Dihydroxyphenyl)propanoate + NADH in the cytosol. 2,3-dihydroxyphenylpropionate dehydrogenase (EC 1.3.1.87), encoded by Avin_42170.
- 3-(2,3-Dihydroxyphenyl)propanoate + O2 => H+ + 2-Hydroxy-6-oxonona-2,4-diene-1,9-dioate in the cytosol. 2,3-dihydroxypheylpropionate 1,2-dioxygenase (EC 1.13.11.16), encoded by Avin_15050.
- H2O + 2-Hydroxy-6-oxonona-2,4-diene-1,9-dioate => H+ + Succinate + 2-Oxopent-4-enoate in the cytosol. 2-hydroxy-6-ketonona-2,4-dienedioic acid hydrolase (EC 3.7.1.14), encoded by Avin_15080.
- 2 NAD+ + UDP-N-acetyl-D-mannosamine + H2O => 3 H+ + UDP-N-acetyl-D-mannosaminouronate + 2 NADH in the cytosol. UDP-N-acetyl-D-mannosamine oxidoreductase (EC 1.1.1.336), encoded by Avin_29910.
- GTP + AMP <=> ADP + GDP in the cytosol. Adentylate kinase (GTP) (EC 2.7.4.10, 2.7.4.4), encoded by Avin_39280.
- H+ + NADPH + D-biotin d-sulfoxide => NADP+ + H2O + Biotin in the cytosol. Biotin sulfoxide reductase (EC 1.-.-.-), encoded by Avin_21940.
- H+ + NADH + D-biotin d-sulfoxide => NAD+ + H2O + Biotin in the cytosol. Biotin sulfoxide reductase, encoded by Avin_21940.
- 2 H+ + 2 Superoxide anion => O2 + Hydrogen peroxide in the periplasm. Superoxide dismutase (EC 1.15.1.1), encoded by Avin_30470.
- Phosphonate + H2O => Phosphate + Hydrogen in the periplasm. Phosphonate hydrogenase (periplasm), encoded by Avin_33690.
- H2O + GTP => H+ + 2-Amino-4-hydroxy-6-(erythro-1,2,3-trihydroxypropyl)dihydropteridine triphosphate + Formate in the cytosol. GTP cyclohydrolase I (EC 3.5.4.16), encoded by Avin_23690 or Avin_29210.
- H2O + 2-Amino-4-hydroxy-6-(erythro-1,2,3-trihydroxypropyl)dihydropteridine triphosphate => H+ + Dihydroneopterin monophosphate + Diphosphate in the cytosol. Dihydroneopterin triphosphate pyrophosphatase (EC 3.6.1.67), encoded by Avin_48240 or Avin_13370.
- Dihydroneopterin monophosphate + H2O => Phosphate + Dihydroneopterin in the cytosol. Dihydroneopterin monophosphate dephosphorylase (EC 3.6.1, 3.6.1.-), no gene assigned.
- Dihydroneopterin <=> Dihydromonapterin in the cytosol. Dihydroneopterin epimerase, encoded by Avin_46950.
- H+ + Dihydromonapterin + NADPH => Tetrahydromonapterin + NADP+ in the cytosol. Dihydromonapterin reductase, encoded by Avin_10270.
- 2-Amino-4-hydroxy-6-(erythro-1,2,3-trihydroxypropyl)dihydropteridine triphosphate <=> Dihydromonapterin-triphosphate in the cytosol. Dihydroneopterin triphosphate 2'-epimerase (EC 5.1.99.), encoded by Avin_10260.
- H2O + 2-Amino-4-hydroxy-6-(erythro-1,2,3-trihydroxypropyl)dihydropteridine triphosphate => H+ + Inorganic triphosphate + 6-carboxy-5,6,7,8-tetrahydropterin + Acetaldehyde in the cytosol. 6-carboxy-5,6,7,8-tetrahydropterin synthase (EC 4.1.2.50), encoded by Avin_28600.
- ATP + Diphosphate => Inorganic triphosphate + ADP in the cytosol. Polyphosphate kinase, encoded by Avin_47440.
- NAD+ + D-Malate => Pyruvate + NADH + CO2 in the cytosol. Malate decarboxylating oxidoreductase (decarboxylating) (EC 1.1.1.83), encoded by Avin_34180.
- Hydrogen cyanide + Thiosulfate => Thiocyanate + H+ + Sulfite in the periplasm. Cyanide sulfurtransferase (periplasmic) (EC 2.8.1.1), encoded by Avin_46860.
- Undecaprenyl diphosphate + H2O => H+ + Undecaprenyl phosphate + Phosphate in the periplasm. Undecaprenyl-diphosphatase (periplasm), encoded by Avin_08340 or Avin_28720.
- FADH2 + 2 Fe-enterobactin => 2 H+ + 2 Fe2+ + 2 Enterochelin + FAD in the cytosol. Fe-enterobactin reduction (Fe(III)-unloading), no gene assigned.
- 2 O2 + 2 Nitric oxide + NADPH => H+ + NADP+ + 2 Nitrate in the cytosol. Nitric oxide dioxygenase (EC 1.14.12.17), encoded by Avin_51060.
- 2 O2 + 2 Nitric oxide + NADH => H+ + NAD+ + 2 Nitrate in the cytosol. Nitric oxide dioxygenase (EC 1.14.12.17), encoded by Avin_51060.
- N-Acetyl-D-glucosamine(anhydrous)N-Acetylmuramyl-tripeptide + H2O => N-Acetyl-D-glucosamine(anhydrous)N-Acetylmuramic acid + L-alanine-D-glutamate-meso-2,6-diaminoheptanedioate in the cytosol. N-Acetyl-D-glucosamine(anhydrous)N-Acetylmuramyl-tripeptide amidase, encoded by Avin_12120.
- H2O + N-Acetyl-D-glucosamine(anhydrous)N-Acetylmuramic acid => N-Acetyl-D-glucosamine + 1,6-anhydrous-N-Acetylmuramate in the cytosol. N-Acetyl-D-glucosamine(anhydrous)N-Acetylmuramyl beta -1,4-N-acetylglucosaminidase, encoded by Avin_14540.
- ATP + N-Acetyl-D-glucosamine => H+ + N-Acetyl-D-glucosamine 6-phosphate + ADP in the cytosol. N-acetylglucosamine kinase (EC 2.7.1.59), no gene assigned.
- N-Acetyl-D-glucosamine 6-phosphate + H2O => Acetate + D-Glucosamine 6-phosphate in the cytosol. N-acetylglucosamine-6-phosphate deacetylase (EC 3.5.1.25), no gene assigned.
- N-Acetyl-D-mannosamine 6-phosphate <=> N-Acetyl-D-glucosamine 6-phosphate in the cytosol. N-acetylmannosamine 6-phosphate epimerase (EC 5.1.3.9), no gene assigned.
- ATP + H2O + 1,6-anhydrous-N-Acetylmuramate => H+ + N-acetylmuramate 6-phosphate + ADP in the cytosol. 1,6-anhydrous-N-Acetylmuramate kinase, encoded by Avin_46010.
- N-acetylmuramate 6-phosphate + H2O => N-Acetyl-D-glucosamine 6-phosphate + D-Lactate in the cytosol. N-acetylmuramate 6-phosphate hydrolase (EC 4.2.1.126), no gene assigned.
- Cys Gly + H2O => L-Cysteine + Glycine in the cytosol. Alanyl aminopeptidase (cys-gly) (EC 3.4.11.1, 3.4.11.2, 3.4.11.23), encoded by Avin_18730 or Avin_11650.
- H2O + Sn-Glycero-3-phosphocholine => H+ + Choline + Glycerol 3-phosphate in the periplasm. Glycerophosphodiester phosphodiesterase (Glycerophosphocholine) (EC 3.1.4.2, 3.1.4.46), encoded by Avin_48060.
- H2O + Sn-Glycero-3-phospho-1-inositol => H+ + Myo-Inositol + Glycerol 3-phosphate in the periplasm. Glycerophosphodiester phosphodiesterase (Glycerophosphoinositol) (EC 3.1.4.44), encoded by Avin_48060.
- FADH2 + 2 Fe(III)hydroxamate => 2 H+ + 2 Fe(III)hydoxamate, unloaded + 2 Fe2+ + FAD in the cytosol. Fe(III)hydroxamate reductase, no gene assigned.
- Enterochelin + Fe3+ => Fe-enterobactin in the extracellular space. Enterobactin Fe(III) binding (spontaneous), no gene assigned.
- Fe3+ + Fe(III)hydoxamate, unloaded => Fe(III)hydroxamate in the extracellular space. Fe(III) hydroxamate Fe-loading reaction (spontaneaous), no gene assigned.
- N-Acetyl-D-glucosamine(anhydrous)N-Acetylmuramyl-tetrapeptide + H2O => L-alanine-D-glutamate-meso-2,6-diaminoheptanedioate-D-alanine + N-Acetyl-D-glucosamine(anhydrous)N-Acetylmuramic acid in the cytosol. N-Acetyl-D-glucosamine(anhydrous)N-Acetylmuramyl-tetrapeptide amidase, encoded by Avin_12120.
- 4 Fe2+ + 4 H+ + O2 => 2 H2O + 4 Fe3+ in the periplasm. Ferroxidase (EC 1.16.3.1), encoded by Avin_10050 or Avin_14050.
- FADH2 + 2 Ferrichrome => 2 H+ + 2 Ferrichrome minus Fe(III) + 2 Fe2+ + FAD in the cytosol. Ferrichrome reductase, no gene assigned.
- Ferrichrome minus Fe(III) + Fe3+ => Ferrichrome in the extracellular space. Ferrichrome Fe(III)-loading reaction (spontaneous), no gene assigned.
- FADH2 + 2 Aerobactin => 2 H+ + 2 Fe2+ + FAD + 2 Aerobactin minus Fe3 in the cytosol. Aerobactin reductase, no gene assigned.
- Aerobactin minus Fe3 + Fe3+ => Aerobactin in the extracellular space. Aerobactin Fe-loading reaction (spontaneous), no gene assigned.
- Fe3+ + Ferroxamine minus Fe(3) => Generic ferrioxamine-Fe-III in the extracellular space. Ferroxamine Fe3-loading reaction (spontaneous), no gene assigned.
- FADH2 + 2 Generic ferrioxamine-Fe-III => 2 H+ + 2 Fe2+ + 2 Ferroxamine minus Fe(3) + FAD in the cytosol. Ferroxamine reductase, encoded by Avin_50330 or Avin_50340 or Avin_50350.
- H2O + L-Threonine O-3-phosphate => L-Threonine + Phosphate in the periplasm. Phospho-L-threonine phosphatase (periplasmic) (EC 3.1.3), encoded by Avin_45430 or Avin_33690 or Avin_29790.
- H2O + Alpha-D-Ribose 5-phosphate => D-Ribose + Phosphate in the periplasm. Ribose 5-phosphate phosphatase, encoded by Avin_45430 or Avin_33690.
- H2O + O-Phospho-L-serine => L-Serine + Phosphate in the periplasm. Phospho-L-serine phosphatase (periplasmic) (EC 3.1.3.3), encoded by Avin_48120 or Avin_07410.
- Octadecenoyl-CoA (n-C18:1CoA) + H2O => H+ + Octadecenoate (n-C18:1) + CoA in the cytosol. Fatty-acid-CoA thioesterase (octadecenoate), encoded by Avin_07750.
- Octadecenoate (n-C18:1) + ATP + 2-Acyl-sn-glycero-3-phosphoglycerol (n-C18:1) => Diphosphate + Phosphatidylglycerol (dioctadec-11-enoyl, n-C18:1) + AMP in the cytosol. 2-acyl-glycerophospho-glycerol acyltransferase (n-C18:1), encoded by Avin_01340.
- Octadecenoate (n-C18:1) + ATP + 2-Acyl-sn-glycero-3-phosphoethanolamine (n-C18:1) => Phosphatidylethanolamine (dioctadec-11-enoyl, n-C18:1) + Diphosphate + AMP in the cytosol. 2-acyl-glycerophospho-ethanolamine acyltransferase (n-C18:1), encoded by Avin_01340.
- Tetradecanoyl-CoA (n-C14:0CoA) + H2O => H+ + Tetradecanoate (n-C14:0) + CoA in the cytosol. Fatty-acid-CoA thioesterase (tetradecanoate) (EC 3.1.2.2), encoded by Avin_07750.
- FADH2 + 2 Coprogen => 2 H+ + 2 Fe2+ + 2 Coprogen unloaded (no Fe(III)) + FAD in the cytosol. Coprogen(Fe(III)) reductase, no gene assigned.
- Coprogen unloaded (no Fe(III)) + Fe3+ => Coprogen in the extracellular space. Coprogen Fe-loading reaction (spontaneaous), no gene assigned.
- ATP + GDP => H+ + Guanosine 3',5'-bis(diphosphate) + AMP in the cytosol. GDP diphosphokinase (EC 2.7.6.5), encoded by Avin_37060 or Avin_02810.
- D-Ribose 1,5-bisphosphate + ATP => ADP + 5-Phospho-alpha-D-ribose 1-diphosphate in the cytosol. Ribose-1,5-bisphosphokinase (EC 2.7.4.23), encoded by Avin_07830.
- H2O + L-Asparagine => Ammonium + L-Aspartate in the periplasm. L-asparaginase (EC 3.5.1.1, 3.5.1.38, 3.5.5.4), encoded by Avin_07280.
- H2O + L-Glutamine => Ammonium + L-Glutamate in the periplasm. Glutaminase (EC 1.4.1.13, 1.4.7.1, 3.5.1.2), encoded by Avin_07280.